MTRR: pathway-derived functional interactions
Reactome functional interaction network. Organism: Homo sapiens.

MTRR acts on [catalysis, shared input] MMACHC, MMADHC.
MTRR is functionally linked, without direction, to [same complex] MTR.